The Proton-activated Chloride Channel (PACC) Family (TC 1.A.114)
============================================================

Transporter Classification Database family. Class 1: Channels/Pores; subclass 1.A: α-Type Channels.

The Proton-activated Chloride Channel (PACC) Family

Severe local acidosis causes tissue damage and pain, and is one of the hallmarks of many diseases including ischemia, cancer, and inflammation. Yang et al. 2019 performed an unbiased RNA interference screen and identified PAC (TMEM206) as being essential for the widely observed proton-activated Cl- (PAC) currents (I Cl,H). Overexpression of human PAC in PAC knockout cells generated I Cl,H with the same characteristics as the endogenous ones. Zebrafish PAC encodes a PAC channel with distinct properties. Knockout of mouse Pac abolished I Cl,H in neurons and attenuated brain damage after ischemic stroke. The wide expression of PAC suggests a broad role for this conserved Cl- channel family in physiological and pathological processes associated with acidic pH (Yang et al. 2019). It is involved in lysosome function, hypoxia adaption, stroke, and carcinogenesis (Cai et al. 2021). Ion permeation is controlled by hydrophobic residues and proton binding (Cai et al. 2021). Downregulation of TMEM206 inhibits malignant properties of human osteosarcoma cells (Peng et al. 2021). The plasma membrane inner leaflet PI(4,5)P2 is essential for the activation of proton-activated chloride channels (Ko et al. 2024). Proton-activated chloride channels govern phagosome-mediated antibacterial immunity in peritoneal macrophages (Cheng et al. 2025).

Ullrich et al. 2019 used a genome-wide siRNA screen to molecularly identify the widely expressed acid-sensitive outwardly-rectifying anion channel PAORAC/ASOR. ASOR is formed by TMEM206 proteins which display two TMSs and are expressed at the plasma membrane. Ion permeation-changing mutations along the length of TMS2 and at the end of TMS1 suggest that these segments line ASOR's pore. TMEM206 has orthologs in probably all vertebrates, but possibly not in other orgamism. Currents from evolutionarily distant orthologs share activation by protons, a feature essential for ASOR's role in acid-induced cell death (Ullrich et al. 2019). Molecular determinants of pH sensing have been determined, revealing that distinct pH-sensing and gating mechanisms are operative (Osei-Owusu et al. 2022). Phosphatidylinositol (4,5)-bisphosphate (PIP(2)) strongly inhibits the PAC channel by stabilizing the channel in a desensitized-like conformation (Mihaljević et al. 2023).

PAC is active across a wide range of mammalian cells and is involved in acid-induced cell death and tissue injury. Ruan et al. 2020 presented two cryo-EM structures of human PAC in a high-pH resting closed state and a low-pH proton-bound non-conducting state. PAC is a trimer in which each subunit consists of a transmembrane domain (TMD), which is formed of two helices (TMS1 and TMS2), and an extracellular domain (ECD). Upon a decrease of pH from 8 to 4, a conformational change in the ECD-TMD interface and the TMD is observed. The rearrangement of the ECD-TMD interface is characterized by the movement of the histidine 98 residue, which is, after acidification, decoupled from the resting position and inserted into an acidic pocket that is about 5 Å away. Within the TMD, TMS1 undergoes a rotational movement, switching its interaction partner from its cognate TMS2 to the adjacent TMS2. The anion selectivity of PAC is determined by the positively charged lysine 319 residue in TMS2, and replacing lysine 319 with a glutamate residue converts PAC to a cation-selective channel (Ruan et al. 2020).

ASOR (TMEM206/PAC) permeates anions across cellular membranes in response to acidification, thereby enhancing acid-induced cell death and regulating endocytosis. Wang et al. 2022 reconstituted function from purified protein and presented a 3.1-Å-resolution cryoEM structure of human ASOR at acidic pH in an activated conformation. The work contextualizes a previous acidic pH structure as a desensitized conformation. Combined with electrophysiological studies and high-resolution structures of resting and desensitized states, the work reveals mechanisms of proton sensing and ion pore gating. Clusters of extracellular acidic residues function as pH sensors and coalesce when protonated. Ensuing conformational changes induce metamorphosis of transmembrane helices to fashion an ion conduction pathway unique to the activated conformation. The studies identify a new paradigm of channel gating in this ubiquitous ion channel (Wang et al. 2022). Proton-activated chloride (PAC) channels play roles in regulating the pH and size of organelles in the endocytic pathway, and is also involved in acid-induced cell death. PAC (also known as TMEM206/ASOR) undergoes pH-dependent desensitization upon prolonged acid exposure (Osei-Owusu et al. 2022). Residues involved in desensitization have been identified.